FLAVODOXIN-1 (Flavodoxin-1, fldA, UniProt P61949)

Organism: Escherichia coli K-12

Reactions catalysed:
Adenosine triphosphate + Nitrogen + 6 a reduced flavodoxin + Water <=> Phosphate + Adenosine diphosphate + an oxidized flavodoxin + 2 Ammonia

Function:
Involved in FMN binding. Low-potential electron donor to a number of redox enzymes (Potential). Involved in the reactivation of inactive cob(II)alamin in methionine synthase.